linalool dehydratase / geraniol isomerase
KEGG ortholog K20614
Symbol: ldi
EC: 4.2.1.127, 5.4.4.4

## Reactions catalysed
- (+)-Linalool <=> Myrcene + H2O (R09702)
- Geraniol <=> (+)-Linalool (R09708)

## Functional classification
- KEGG Orthology (KO) > Not Included in Pathway or Brite > Unclassified: metabolism > Enzymes with EC numbers
- Enzymes > 4. Lyases > 4.2  Carbon-oxygen lyases > 4.2.1  Hydro-lyases > 4.2.1.127  linalool dehydratase
- Enzymes > 5. Isomerases > 5.4  Intramolecular transferases > 5.4.4  Transferring hydroxy groups > 5.4.4.4  geraniol isomerase

## Cross-references
- RN: R09702 R09708

## References
- Brodkorb D et al. Linalool dehydratase-isomerase, a bifunctional enzyme in the anaerobic degradation of monoterpenes. J Biol Chem 285:30436-42 (2010) doi:10.1074/jbc.M109.084244
